Glycan: (Gal)2 (Glc)1 (GlcNAc)2 (Man)3 (Neu5Ac)2
KEGG glycan G03923

Properties:
Mass: 1979.8
Composition: (Gal)2 (Glc)1 (GlcNAc)2 (Man)3 (Neu5Ac)2

Cross-references:
CCSD
GlyTouCan: G81832ME
JCGGDB: JCGG-STR010562
